Curated chemical-gene interactions, Comparative Toxicogenomics Database
Organism: Rattus norvegicus

The compound results in decreased activity of protein:
- G6pd, Gsr, Pgd (PMID 26820767)
- Slco1a4 (PMID 11883641)

The compound results in increased expression of mRNA:
- Nppa, Slc9a1 (PMID 19687166)
- Gfap (PMID 22954530)

The compound results in decreased expression of mRNA:
- Atp1a2, Atp1a3 (PMID 19687166)

The compound results in increased phosphorylation of protein:
- Mapk1, Mapk3 (PMID 19687166)

Interactions in context:
- ABCB1 protein affects the secretion of the compound (PMID 21240898, 21341280)
- ABCB1 protein results in increased transport of the compound (PMID 15276087)
- Acetaminophen promotes the reaction [ABCB1 protein results in increased transport of the compound] (PMID 15276087)
- [P-glycoprotein inducer and activator TX5 results in increased activity of ABCB1 protein] which results in increased export of the compound (PMID 31756430)
- ABCB1A protein results in increased uptake of the compound (PMID 19958760)
- N-(2-methyl-4,5-bis(methylsulfonyl)benzoyl)guanidine inhibits the reaction [the compound results in decreased expression of ATP1A2 mRNA] (PMID 19687166)
- N-(2-methyl-4,5-bis(methylsulfonyl)benzoyl)guanidine inhibits the reaction [the compound results in decreased expression of ATP1A3 mRNA] (PMID 19687166)
- INS protein results in decreased susceptibility to the compound (PMID 22562035)
- N-(2-methyl-4,5-bis(methylsulfonyl)benzoyl)guanidine inhibits the reaction [the compound results in increased phosphorylation of MAPK1 protein] (PMID 19687166)
- N-(2-methyl-4,5-bis(methylsulfonyl)benzoyl)guanidine inhibits the reaction [the compound results in increased phosphorylation of MAPK3 protein] (PMID 19687166)
- N-(2-methyl-4,5-bis(methylsulfonyl)benzoyl)guanidine inhibits the reaction [the compound results in increased expression of NPPA mRNA] (PMID 19687166)
- N-(2-methyl-4,5-bis(methylsulfonyl)benzoyl)guanidine inhibits the reaction [the compound results in increased expression of SLC9A1 mRNA] (PMID 19687166)
- the compound inhibits the reaction [SLCO1A4 protein results in increased uptake of the compound] (PMID 11883641)
- Quinine inhibits the reaction [SLCO1A4 protein results in increased uptake of the compound] (PMID 11883641)
- Rifampin inhibits the reaction [SLCO1A4 protein results in increased uptake of the compound] (PMID 11883641)
- SLCO1A4 protein results in increased uptake of the compound (PMID 11883641)

Effects on cell and tissue processes:
- 2-(2-(4-(4-nitrobenzyloxy)phenyl)ethyl)isothiourea methanesulfonate inhibits the reaction [the compound results in increased cell death], in Myocytes, Cardiac, Cells, Cultured (PMID 20435043)
- the compound results in increased cell death, in Myocytes, Cardiac, Cells, Cultured (PMID 20435043)
- the compound promotes the reaction [p-Methoxy-N-methylphenethylamine results in increased histamine secretion mediated by immunoglobulin], in Peritoneum, Mast Cells, Cells, Cultured (PMID 7682972)
- Lanthanum inhibits the reaction [the compound promotes the reaction [p-Methoxy-N-methylphenethylamine results in increased histamine secretion mediated by immunoglobulin]], in Peritoneum, Mast Cells, Cells, Cultured (PMID 7682972)
- Lithium inhibits the reaction [the compound promotes the reaction [p-Methoxy-N-methylphenethylamine results in increased histamine secretion mediated by immunoglobulin]], in Peritoneum, Mast Cells, Cells, Cultured (PMID 7682972)
- [citronellal results in increased intestinal absorption] which results in increased uptake of the compound, in Intestines (PMID 16419049)
- [isoborneol results in increased xenobiotic transport across blood-brain barrier] which results in increased transport of the compound, in Blood-Brain Barrier, Cells, Cultured (PMID 26593909)

Compound: Digoxin (MeSH D004077)
